MNXR203788: reaction in the MetaNetX namespace

Reaction: AH2 + 3',5'-diiodothyronamine = iodide + A + 3'-iodothyronamine
Not balanced or not checked.

The same reaction in each source database:
- Rhea 83803: 3'-iodothyronamine + iodide + A + H(+) = 3',5'-diiodothyronamine + AH2
